Relations of Homo sapiens UBE2QL1 in Comparative Toxicogenomics Database, through Pathway Commons
Gene-to-gene relations here were derived automatically, often by joining two papers through a shared chemical. They need not mean that one gene acts on the other.

UBE2QL1 has its expression controlled by NOG [PMID 27188386]; TP53 [PMID 19946333].
UBE2QL1 is affected by 17beta-estradiol [PMID 19167446]; 2,3,7,8-tetrachlorodibenzodioxine [PMID 27913140, 32109520]; Aflatoxin B2 alpha [PMID 30157460]; Enterolactone [PMID 19167446]; N-methyl-4-phenylpyridinium [PMID 24810058]; Resveratrol [PMID 19167446]; acrylamide [PMID 32763439]; all-trans-retinoic acid [PMID 21934132]; benzo[a]pyrene [PMID 27901495, 30157460]; benzo[e]pyrene [PMID 30157460]; bis(2-ethylhexyl) phthalate [PMID 31163220]; bisphenol A [PMID 31601247]; coumestrol [PMID 19167446]; cyclosporin A [PMID 27989131]; dorsomorphin [PMID 27188386]; fulvestrant [PMID 31601247]; iron dichloride [PMID 35984750]; mercury dibromide [PMID 26272509, 27188386]; methapyrilene [PMID 30157460]; methylmercury chloride [PMID 28001369]; nickel atom [PMID 24768652, 25583101]; phenylmercury acetate [PMID 26272509, 27188386]; triclosan [PMID 30510588]; valproic acid [PMID 23179753, 24935251, 25979313, 28001369, 29154799].